A biochemical reaction

[Equation]
N6-(delta2-Isopentenyl)-adenosine 5'-monophosphate + [Reduced NADPH---hemoprotein reductase] + Oxygen <=> trans-Zeatin riboside monophosphate + [Oxidized NADPH---hemoprotein reductase] + H2O

[Compounds]
  H2O (C00001, H2O)
  Oxygen (C00007, O2)
  [Reduced NADPH---hemoprotein reductase] (C03024)
  [Oxidized NADPH---hemoprotein reductase] (C03161)
  N6-(delta2-Isopentenyl)-adenosine 5'-monophosphate (C04713, C15H22N5O7P)
  trans-Zeatin riboside monophosphate (C16430, C15H22N5O8P)

[Substrate-product pairs]
  N6-(delta2-Isopentenyl)-adenosine 5'-monophosphate / trans-Zeatin riboside monophosphate (RC01137)

[Pathways]
  Zeatin biosynthesis (map00908)
  Biosynthesis of secondary metabolites (map01110)

Name of this reaction: isopentenyladenosine-5'-monophosphate,NADPH---hemoprotein reductase:oxygen oxidoreductase (trans-zeatin-riboside-monophosphate-forming)
KEGG reaction R08055

[Orthologs]
  cytokinin trans-hydroxylase (CYP735A, K10717): Arabidopsis CYP735A2, CYP735A1

[Comment]
  CYP735A
